Possible Homo sapiens genes, matched automatically to the figure's text: PARP15, PARP6, PARP16, PARP9, PARP11, PARP14, TIPARP, PARP1, PARP10, PARP12, PARP4, PARP8, TNKS2, TNKS, PARP2, PARP3, BID

Caption: . Proposed apoptotic pathway induced by dicycloplatin.
Paper: Effect of Dicycloplatin, a Novel Platinum Chemotherapeutical Drug, on Inhibiting Cell Growth and Inducing Cell Apoptosis. Guang-quan Li, et al. PLoS One. 2012;7(11):e48994. PMC3495782, Figure 8
Pathway figure: Effect of Dicycloplatin, a Novel Platinum Chemotherapeutical Drug, on Inhibiting Cell Growth and Inducing Cell Apoptosis
